Reaction: H2O + E-5-(2-Bromovinyl)-2'-deoxyuridine monophosphate <-> Phosphate + E-5-(2-Bromovinyl)-2'-deoxyuridine (SABIO-RK)
MetaNetX Reaction: MNXR133922

Homo sapiens: Phosphoric monoester hydrolases (EC 3.1.3), NT5C (Q8TCD5). Source: Cytosolic and mitochondrial deoxyribonucleotidases: activity with substrate analogs, inhibitors and implications for therapy (PMID 12907246).
  E-5-(2-Bromovinyl)-2'-deoxyuridine monophosphate + H2O => Phosphate + E-5-(2-Bromovinyl)-2'-deoxyuridine; rate law Michaelis-Menten; recombinant; pH 7.5; Vmax 0.0001 katal g^-1, Km(E-5-(2-Bromovinyl)-2'-deoxyuridine monophosphate) 0.0019 M, Vmax/Km(E-5-(2-Bromovinyl)-2'-deoxyuridine monophosphate) 0.05 katal M^-1 g^-1
Homo sapiens: Phosphoric monoester hydrolases (EC 3.1.3), NT5M (Q9NPB1). Source: Cytosolic and mitochondrial deoxyribonucleotidases: activity with substrate analogs, inhibitors and implications for therapy (PMID 12907246).
  H2O + E-5-(2-Bromovinyl)-2'-deoxyuridine monophosphate => E-5-(2-Bromovinyl)-2'-deoxyuridine + Phosphate; rate law Michaelis-Menten; recombinant; pH 7.5; Km(E-5-(2-Bromovinyl)-2'-deoxyuridine monophosphate) 0.0007 M, Vmax/Km(E-5-(2-Bromovinyl)-2'-deoxyuridine monophosphate) 1.333 katal M^-1 g^-1, Vmax 0.0009334 katal g^-1
Mus musculus: Phosphoric monoester hydrolases (EC 3.1.3), Nt5c (Q9JM14). Source: Cytosolic and mitochondrial deoxyribonucleotidases: activity with substrate analogs, inhibitors and implications for therapy (PMID 12907246).
  E-5-(2-Bromovinyl)-2'-deoxyuridine monophosphate + H2O => Phosphate + E-5-(2-Bromovinyl)-2'-deoxyuridine; rate law Michaelis-Menten; recombinant; pH 7.5; Vmax/Km(E-5-(2-Bromovinyl)-2'-deoxyuridine monophosphate) 0.2333 katal M^-1 g^-1, Vmax 0.0006333 katal g^-1, Km(E-5-(2-Bromovinyl)-2'-deoxyuridine monophosphate) 0.0028 M